Ortholog: GalNAc-alpha-(1->4)-GalNAc-alpha-(1->3)-diNAcBac-PP-undecaprenol alpha-1,4-N-acetyl-D-galactosaminyltransferase
KEGG ortholog K17249
Symbol: pglH
EC: 2.4.1.292

## Functional classification
KEGG Orthology (KO) > Brite Hierarchies > Protein families: metabolism > Glycosyltransferases
Enzymes > 2. Transferases > 2.4  Glycosyltransferases > 2.4.1  Hexosyltransferases > 2.4.1.292  GalNAc-alpha-(1->4)-GalNAc-alpha-(1->3)-diNAcBac-PP-undecaprenol alpha-1,4-N-acetyl-D-galactosaminyltransferase
Glycosyltransferases > Polysaccharide > Bacterial polysaccharide (excluding LPS)

## Cross-references
COG: COG0438
CAZy: GT4

## References
Troutman JM and Imperiali B. Campylobacter jejuni PglH is a single active site processive polymerase that utilizes product inhibition to limit sequential glycosyl transfer reactions. Biochemistry 48:2807-16 (2009) doi:10.1021/bi802284d
